Pathway figure: Proposed model of M-CSF-mediated organization of the osteoclast cytoskeleton
Paper: Talin1 and Rap1 Are Critical for Osteoclast Function. Wei Zou, et al. Mol Cell Biol. 2013 Feb;33(4):830-844. PMC3571341, Fig 12
Text mining of the figure suggests these Homo sapiens genes: GIP, SYK, VAV3

Caption: Proposed model of M-CSF-mediated organization of the osteoclast cytoskeleton. In the current study, we find that ligand occupancy of the M-CSF receptor, c-Fms, transits GDP-bound Rap1 to its active, GTP-bound state. Active Rap1 promotes association of talin with the cytoplasmic domain of αvβ3 integrin, leading to induction of its high-affinity conformation. Upon ligand occupancy, the integrin activates a canonical signaling pathway, which we previously demonstrated consists of c-Src, Syk, Dap 12, and Vav3. The last is a relatively osteoclast-specific Rac guanine nucleotide exchange factor. GTP-Rac organizes the cell's cytoskeleton via Arp2/3 (not shown), including actin ring formation, thus permitting it to resorb bone.
